Mitochondrial tRNA synthetases
Organism: Saccharomyces cerevisiae. WikiPathways WP62.
Classified as: mitochondrial aminoacyl-tRNA biosynthetic pathway

Proteins involved in mitochondrial tRNA synthesis.


Also drawn, without a connecting line: pre ArgRS (MSR1); pre AsnRS (SLM5); pre AspRS (SLM5); AspRS (MSD1); GluRS (MSE1); pre HisRS (HTS1); IleRS (ISM1); pre LeuRS (NAM2); pre LysRS (MSK1); MetRS (MSM1); pre PheRS (MSF1); pre ThrRS (MST1); TrpRS (MSW1); pre TyrRS (MSY1); pre ValRS (VAS1)

Members (14): MSR1, MSD1, NAM2, VAS1, MSE1, ISM1, MSW1, MSY1, MST1, SLM5, HTS1, MSM1, MSF1, MSK1

Diagram labels: Mitochondrial